Pathway figure: Cinnamic acid metabolic pathway in A
Paper: An Updated Perspective on the Aromatic Metabolic Pathways of Plant-Derived Homocyclic Aromatic Compounds in Aspergillus niger. Ronnie J. M. Lubbers, et al. Microorganisms. 2025 Aug;13(8). PMC12388069, F2

Caption: Cinnamic acid metabolic pathway in A. niger. Boxes near an arrow represent the enzymes catalyzing the reactions. Suggested pathways are marked with dashed arrows. Pathways that were not observed in A. niger but in other Aspergilli are marked with green (A. japonicus) arrows
